Malonyl-CoA biosynthesis in Afipia carboxidovorans (strain ATCC 49405 / DSM 1227 / KCTC 32145 / OM5) (Oligotropha carboxidovorans)

Class: Lipid metabolism

Sub-pathway: malonyl-CoA from acetyl-CoA
Step 1 of 1: Acetyl-coenzyme A carboxylase carboxyl transferase subunit alpha, gene accA (OCAR_4079), UniProt B6JAC0, EC 2.1.3.15
  N(6)-carboxybiotinyl-L-lysyl-[protein] + acetyl-CoA = N(6)-biotinyl-L-lysyl-[protein] + malonyl-CoA [RHEA:54728]
  Location: Cytoplasm
  Function: Component of the acetyl coenzyme A carboxylase (ACC) complex. First, biotin carboxylase catalyzes the carboxylation of biotin on its carrier protein (BCCP) and then the CO(2) group is transferred by the carboxyltransferase to acetyl-CoA to form malonyl-CoA.
  Evidence for the pathway: by sequence model
Step 1 of 1: Acetyl-coenzyme A carboxylase carboxyl transferase subunit beta, gene accD (OCAR_4479), UniProt B6JCP4, EC 2.1.3.15
  N(6)-carboxybiotinyl-L-lysyl-[protein] + acetyl-CoA = N(6)-biotinyl-L-lysyl-[protein] + malonyl-CoA [RHEA:54728]
  Location: Cytoplasm
  Evidence for the pathway: by sequence model
